MNXR193497: N-acetylgalactosaminide beta-1,3-galactosyltransferase

Reaction: UDP (MNXM1102128) + beta-D-Gal-(1->3)-alpha-D-GalNAc-(1->3)-alpha-D-GlcNAc-PP-Und (MNXM1132533) + H(+) (MNXM1) = UDP-alpha-D-galactose (MNXM1104754) + alpha-D-GalNAc-(1->3)-alpha-D-GlcNAc-PP-Und (MNXM1132532)
Mass and charge balanced.
Compounds:
- UDP (MNXM1102128; chebi:58223), C9H11N2O12P2, charge -3, SMILES O=C1C=CN([C@@H]2O[C@H](COP(=O)([O-])OP(=O)([O-])[O-])[C@@H](O)[C@H]2O)C(=O)N1
- beta-D-Gal-(1->3)-alpha-D-GalNAc-(1->3)-alpha-D-GlcNAc-PP-Und (MNXM1132533; metacycM:CPD-23793), C77H126N2O22P2, charge -2, SMILES CC(=O)N[C@H]1[C@@H](O[C@H]2[C@H](O)[C@@H](CO)O[C@H](OP(=O)([O-])OP(=O)([O-])OC/C=C(/C)CC/C=C(/C)CC/C=C(/C)CC/C=C(/C)CC/C=C(/C)CC/C=C(/C)CC/C=C(/C)CC/C=C(/C)CC/C=C(/C)CC/C=C(/C)CCC=C(C)C)[C@@H]2NC(C)=O)O[C@H](CO)[C@H](O)[C@@H]1O[C@@H]1O[C@H](CO)[C@H](O)[C@H](O)[C@H]1O
- H(+) (MNXM1; mnx:PROTON), H, charge 1, SMILES [H+]
- UDP-alpha-D-galactose (MNXM1104754; chebi:66914), C15H22N2O17P2, charge -2, SMILES O=C1C=CN([C@@H]2O[C@H](COP(=O)([O-])OP(=O)([O-])O[C@H]3O[C@H](CO)[C@H](O)[C@H](O)[C@H]3O)[C@@H](O)[C@H]2O)C(=O)N1
- alpha-D-GalNAc-(1->3)-alpha-D-GlcNAc-PP-Und (MNXM1132532; metacycM:CPD-23792), C71H116N2O17P2, charge -2, SMILES CC(=O)N[C@H]1[C@@H](O[C@H]2[C@H](O)[C@@H](CO)O[C@H](OP(=O)([O-])OP(=O)([O-])OC/C=C(/C)CC/C=C(/C)CC/C=C(/C)CC/C=C(/C)CC/C=C(/C)CC/C=C(/C)CC/C=C(/C)CC/C=C(/C)CC/C=C(/C)CC/C=C(/C)CCC=C(C)C)[C@@H]2NC(C)=O)O[C@H](CO)[C@H](O)[C@@H]1O
EC numbers: 2.4.1.122 (N-acetylgalactosaminide beta-1,3-galactosyltransferase)

The same reaction in each source database:
- MetaCyc RXN-21887: UDP-alpha-D-galactose + alpha-D-GalNAc-(1->3)-alpha-D-GlcNAc-PP-Und => UDP + beta-D-Gal-(1->3)-alpha-D-GalNAc-(1->3)-alpha-D-GlcNAc-PP-Und + H+
